Transcriptome Profiling Reveals Important Transcription Factors and Biological Processes in Skin Regeneration Mediated by Mechanical Stretch
Transcriptome Profiling Reveals Important Transcription Factors and Biological Processes in Skin Regeneration Mediated by Mechanical Stretch. Wei Liu, et al. Front Genet. 2021;12:757350. PMC8511326, F4

Identification of the key protein clusters using string database and MCODE plugin (nodes >10, score >5) and functional analysis of identified 1-5 key protein clusters using ClueGo plugin. (A) Color coded network of protein cluster 1 and their connection. (B) Bubble plot of functional enrichment analysis showing proteins in cluster 1 participated in a structural constituent of keratin filament and intermediate filament cytoskeleton. (C) Color coded network of protein cluster 2 and their connection. (D) Bubble plot of functional enrichment analysis showing proteins in cluster 2 participated in chemokine signaling pathway. (E) Color coded network of protein cluster 3 and their connection. (F) Bubble plot of functional enrichment analysis showing proteins in cluster 3 participated in myofibril assembly. (G) Color coded network of protein cluster 4 and their connection. (H) Bubble plot of functional enrichment analysis showing proteins in cluster 4 participated in glycogen metabolic process (I) Color coded network of protein cluster 5 and their connection. (J) Bubble plot of functional enrichment analysis showing proteins in cluster 5 participated in keratinocyte differentiation. The nodes in (A) (C) (E) (G) (I) indicate proteins. The edges represent protein interaction. The bubbles in (B) (D) (F) (H) (J) indicate GO term, the dots represent proteins, and the edges represent the proteins enriched in GO term.

Candidate Homo sapiens genes, from OCR of the figure and alias matching: NPBWR1, FBXO40, GPSM2, CXCL2, CXCR2, ASB2, ZBTB16, ASB4, CXCR6, ASB16, UBE2D1, ASB18, PHKA1, ASB14, ASB10, TRAIP, CHRM3, DES, NEB, CSTA, PHKB, PHKG1, TRIM63, ACTN3, CALML5, TMOD1, ADRA1A, XCL1, TPM1, ABCA12, MYBPC2, NTSR2, CASP14, PPP1R3A, UTS2R, NTSR1, PYGM, TNNT2, EDNRB, TNNT3, TPM2, FGF3, NIPAL4, TGM1, PGM1, LIPN, RPTN, HRC, CRISP3, NOTUM, FGF23, IGFBP5, FGG, MMP27, DMP1, GGH, FGF22, PNPLA1, CERS3, KRT1, CALM3
Candidate Mus musculus genes, from OCR of the figure and alias matching: Kap, Npbwr1, Fbxo40, Gpsm2, Cxcl2, Cxcr2, Asb2, Zbtb16, Asb4, Cxcr6, Asb16, Ube2d1, Asb18, Phka1, Asb14, Asb10, Traip, Stfa2, Chrm3, Des, Neb, Phkb, Phkg1, Trim63, Actn3, Tmod1, Adra1a, Xcl1, Tpm1, Abca12, Mybpc2, Ntsr2, Casp14, Ppp1r3a, Uts2r, Ntsr1, Pygm, Stfa3, Tnnt2, Ednrb, Tnnt3, Tpm2, Fgf3, Nipal4, Tgm1, Pgm1, Lipn, Rptn, Hrc, Crisp3, Notum, Fgf23, Igfbp5, Fgg, Mmp27, Dmp1, Ggh, Fgf22, Pnpla1, Cers3, Krt1, Calm3, da
